Replication restart pre-primosome complex priC-rep variant
Organism: Escherichia coli K-12
Complex Portal accession: CPX-1953

Required for the restart of replication at sites of premature termination of DNA replication which leaves collapsed/abandoned replication forks that would otherwise create double-strand DNA breaks (DSBs) on the next round of replication. Serves to reload the replicative helicase dnaB on sites far removed from the origin of replication in a DNA structure-dependent manner. On replication forks lacking nascent leading and lagging strands priC is sufficient to load DnaB from the DnaB-DnaC complex in the absence of any other restart proteins but appears to require the rep helicase to create single-stranded DNA on the lagging strand for restart pathway progression or to remove nascent lagging strand DNA to enable priC-mediated loading of dnaB.

Gene Ontology: replication fork processing (GO:0031297); DNA binding (GO:0003677); DNA helicase activity (GO:0003678); ATP binding (GO:0005524); ATPase activity (GO:0016887); DnaB-DnaC-Rep-PriC complex (GO:1990160); DNA replication (GO:0006260)

Components:
1. rep (ATP-dependent DNA helicase Rep, UniProt P09980)
2. dnaB (Replicative DNA helicase DnaB, UniProt P0ACB0), 6 copies
3. dnaC (Replicative helicase loader DnaC, UniProt P0AEF0), 6 copies
4. priC (Replication restart protein PriC, UniProt P23862)

EC: 3.6.4.12
Rhea reactions: RHEA:13065
Evidence: biological system reconstruction evidence based on inference from background scientific knowledge used in manual assertion (ECO:0005547)